EC 4.6.1.18: pancreatic ribonuclease (BRENDA) (part 9 of 9)

Protein in Saccharolobus solfataricus: sso7a1 (P61991) (isoform P2) [Mombelli 1997]; sso7a1 (P61991) [Consonni 1999]; isoform p3 [Fusi 1995a]; ribonuclease activity of Sso7d DNA-binding protein [Shehi 2001]; studied in [Fusi 1995b]
Substrates and products in Saccharolobus solfataricus: cyclic 2',3'-nucleoside monophosphate + H2O -> 3'-phosphomononucleotides [Fusi 1995a]; RNA + H2O -> 3'-phosphomononucleotides + 3'-phosphooligonucleotides (enzyme attacks both predicted double- and single-stranded RNA stretches, with no evident preference for specific sequences or individual bases) [Shehi 2001]
Inhibitors (-) in Saccharolobus solfataricus: not inhibitory: Mg2+, phosphate, EDTA [Fusi 1995a]
Post-translational modification in Saccharolobus solfataricus: protein exhibits some degree of monomethylation at residues K4 and K6 [Fusi 1995a]
Variants in Saccharolobus solfataricus: F31A (considerable decrease in stability against heat and pressure. Analysis of thermodynamic parameters) [Mombelli 1997]; F31Y (considerable decrease in stability against heat and pressure. Analysis of thermodynamic parameters) [Mombelli 1997]; F31A (loss in thermo and piezostabilities by at least 27 K and 10 kbar. Determination of solution structure by NMR spectroscopy reveals the change in orientation of the W23 side chain, which in the wild type is completely exposed to the solvent, whereas in the mutant is largely buried in the aromatic cluster. Mutation leads to strong distortion in the alpha-sheets with loss in several hydrogen bonds, and increased flexibility of some stretches of the backbone) [Consonni 1999]; E35L (complete loss of ribonuclease activity) [Shehi 2001]; K12L (complete loss of ribonuclease activity) [Shehi 2001]
Subunits in Saccharolobus solfataricus: strong van der Waals interaction energy between residues F5, F31, and Y33 [Mombelli 1997]; x * 8582, calculated [Fusi 1995a]
Molecular weight in Saccharolobus solfataricus: 8582 Da (x * 8582, calculated) [Fusi 1995a]
pI in Saccharolobus solfataricus: 10.1 (calculated) [Fusi 1995a]
Thermal stability in Saccharolobus solfataricus: -20-90 °C (wild-type enzyme is extremely stable under all conditions of temperature and pressure applied. Thermodynamic analysis of heat and cold denaturation) [Mombelli 1997]; 80 °C (stable up to) [Fusi 1995a]
Stability in Saccharolobus solfataricus: wild-type enzyme is extremely stable under all conditions of temperature and pressure applied. Thermodynamic analysis of heat and cold denaturation [Mombelli 1997]
Crystal structure in Saccharolobus solfataricus: determination of solution structure of mutant F31A by NMR spectroscopy reveals the change in orientation of the W23 side chain, which in the wild type is completely exposed to the solvent, whereas in the mutant is largely buried in the aromatic cluster. Mutation leads to strong distortion in the alpha-sheets with loss in several hydrogen bonds, and increased flexibility of some stretches of the backbone [Consonni 1999]
Cloning in Saccharolobus solfataricus: expression in Escherichia coli and Saccharomyces cerevisiae. Recombinant proteins are indistinguishable from the Sulfolobus solfataricus enzyme on the basis of heat stability, pH optimum and RNA digestion pattern as well as NMR analysis, the only exceptions being that residues K4 and K6 are not methylated in the recombinant enzyme [Fusi 1995b]
Application in Saccharolobus solfataricus: synthesis expression of enzyme in Escherichia coli and Saccharomyces cerevisiae. Recombinant proteins are indistinguishable from the Sulfolobus solfataricus enzyme on the basis of heat stability, pH optimum and RNA digestion pattern as well as NMR analysis, the only exceptions being that residues K4 and K6 are not methylated in the recombinant enzyme [Fusi 1995b]
Organism in Saccharolobus solfataricus: isoform P2 [Fusi 1995b]

Protein in Danio rerio: rnasel3 (A5HAK0), rnasel4 (A5HAK2) (isoform RNase2; rnasel3 (A5HAK0): isoform RNase1; rnasel4 (A5HAK2): isoform RNase3, expressed in 5 day old fish) [Cho 2007]; rnasel3 (A5HAK0) [Gagne 2013]
Reaction and mechanism in Danio rerio: an [RNA] containing cytidine + H2O = an [RNA]-3'-cytidine-3'-phosphate + a 5'-hydroxy-ribonucleotide-3'-[RNA] (RNase A catalyzes a well-characterized acid-base mechanism involving two histidines (His12 and His119) and a transition state stabilizing positive charge (Lys41). The transphosphorylation of a single-stranded RNA molecule by the enzyme yields a 2',3'-cyclic phosphomonoester intermediate, which can be expelled from the active site or hydrolyzed in a microscopic reverse reaction involving the same two histidines) [Gagne 2013]
Natural substrates and products in Danio rerio: isoform RNase1 is bactericidal with potent activities against the gramnegative bacteria Escherichia coli and Pseudomonas aeruginosa but only mild effects against the gram-positive bacteria Staphylococcus aureus [Cho 2007]; isoform RNase2 is bactericidal with potent activities against the gram-negative bacteria Escherichia coli and Pseudomonas aeruginosa but only mild effects against the gram-positive bacteria Staphylococcus aureus [Cho 2007]; isoform RNase3 is bactericidal with potent activities against the gramnegative bacteria Escherichia coli and Pseudomonas aeruginosa but only mild effects against the gram-positive bacteria Staphylococcus aureus [Cho 2007]; the enzyme degrades single-stranded and/or double-stranded RNA [Gagne 2013]
Substrates and products in Danio rerio: tRNA + H2O -> 3'-phosphomononucleotides + 3'-phosphooligonucleotides [Cho 2007]
Function in Danio rerio: evolution (the enzyme belongs to the vertebrate pancreatic-like RNase A superfamily, sequence comparisons and phylogenetic analysis, overview) [Gagne 2013]; RNA subsites and reaction mechanism catalyzed by RNase A, molecular interactions between the RNA substrate and residues of the catalytic groove. The following residues are known to interact with each subsite: Lys66 (P0), Thr45 and Asp83 (B1), Gln11, His12, Lys41, His119, and Asp121 (P1), Asn71 and Glu111 (B2), and Lys7 and Arg10 (P2). Structure-function relationship, overview. Potential role for catalytic base His119 in ligand discrimination and/or stabilization in addition to its critical role in catalysis, molecular dynamic simulations show that His119 adopts both rotameric positions in solution, most likely experiencing conformational exchange over the course of a catalytic reaction. Functional importance of long-range conformational rearrangements in RNase A [Gagne 2013]
Source tissue in Danio rerio: eye (weak expression) [Cho 2007]; gut (strong expression) [Cho 2007]; heart (weak expression) [Cho 2007]; liver (strong expression) [Cho 2007]
Crystal structure in Danio rerio: crystal structure analysis, PDB ID 2VQ9 [Gagne 2013]
Names used in Danio rerio: RNase 3 [Gagne 2013]; RNase A [Gagne 2013]; RNase ZF-3e [Gagne 2013]

Protein in Sus scrofa: studied in [Anfinsen 1961, Carsana 1985, Crute 1997]; RNASE1 (P00671) [Vermeire 2015]
Natural substrates and products in Sus scrofa: RNA + H2O -> 3'-phosphomononucleotides + 3'-phosphooligonucleotides (endonucleolytic cleavage to 3'-phosphomononucleotides and 3'-phosphooligonucleotides ending in Cp or Up with 2',3'-cyclic phosphate intermediates, e.g. tRNA, 18S and 28S rRNA, yeast RNA,4.5S RNA) [Anfinsen 1961, Carsana 1985]
Substrates and products in Sus scrofa: cyclic 2',3'-nucleoside monophosphate + H2O => 3'-phosphomononucleotides (second step of hydrolysis is irreversible) [Anfinsen 1961, Carsana 1985]; RNA + H2O <=> cyclic 2',3'-nucleoside monophosphate (first step of hydrolysis is reversible) [Anfinsen 1961, Carsana 1985]; tRNA + H2O -> 3'-phosphomononucleotides + 3'-phosphooligonucleotides (alkaline RNase, similar enzyme) [Crute 1997]
Inhibitors (-) in Sus scrofa: RNasin (for investigating protein translocation in vitro, rough membrane vesicles of endoplasmic reticular origin from the pancreas of different livestock animals can be used as a valuable alternative to the dog source. Since the mRNA in the translation mixture is degraded by ribonucleases present in the membrane fraction, the membrane stocks were diluted in membrane buffer and pretreated with increasing amounts of the recombinant RNase inhibitor RNasin (Promega)) [Vermeire 2015]
Localisation in Sus scrofa: microsome (membrane) [Vermeire 2015]
Source tissue in Sus scrofa: pancreas [Anfinsen 1961, Carsana 1985, Vermeire 2015]; thyroid gland [Crute 1997]
Post-translational modification in Sus scrofa: glycoprotein [Carsana 1985]
Molecular weight in Sus scrofa: 13790 Da (pancreas, amino acid composition, in vitro synthesized enzyme, precursor protein has a 7000fold higher molecular weight) [Carsana 1985]
Names used in Sus scrofa: alkaline ribonuclease [Crute 1997]

Protein in Ovis aries: 3 forms: A, B, C: same amino acid composition, B and C: glycoproteins, A: not [Becker 1973]; RNASE1 (P67927) [Vermeire 2015]
Natural substrates and products in Ovis aries: RNA + H2O -> 3'-phosphomononucleotides + 3'-phosphooligonucleotides (endonucleolytic cleavage to 3'-phosphomononucleotides and 3'-phosphooligonucleotides ending in Cp or Up with 2',3'-cyclic phosphate intermediates, e.g. tRNA, 18S and 28S rRNA, yeast RNA,4.5S RNA) [Becker 1973]
Substrates and products in Ovis aries: cyclic 2',3'-cytidine monophosphate + H2O => 3'-CMP [Becker 1973]; cyclic 2',3'-nucleoside monophosphate + H2O => 3'-phosphomononucleotides (second step of hydrolysis is irreversible) [Becker 1973]; RNA + H2O <=> cyclic 2',3'-nucleoside monophosphate (first step of hydrolysis is reversible) [Becker 1973]
Inhibitors (-) in Ovis aries: RNasin (for investigating protein translocation in vitro, rough membrane vesicles of endoplasmic reticular origin from the pancreas of different livestock animals can be used as a valuable alternative to the dog source. Since the mRNA in the translation mixture is degraded by ribonucleases present in the membrane fraction, the membrane stocks were diluted in membrane buffer and pretreated with increasing amounts of the recombinant RNase inhibitor RNasin (Promega)) [Vermeire 2015]
Localisation in Ovis aries: microsome (membrane) [Vermeire 2015]
Source tissue in Ovis aries: pancreas [Becker 1973, Vermeire 2015]
Post-translational modification in Ovis aries: glycoprotein (B-from contains 2 N-acetylglucosamine and 6 mannose residues, C-form contains in addition galactose, and fucose) [Becker 1973]; glycoprotein (3 distinct forms: A, B, C, B and C: glycoproteins, A: not) [Becker 1973]
Purification in Ovis aries: partial [Becker 1973]

Protein in Mus musculus: studied in [Anfinsen 1961, Probst 2006]
Natural substrates and products in Mus musculus: RNA + H2O -> 3'-phosphomononucleotides + 3'-phosphooligonucleotides (endonucleolytic cleavage to 3'-phosphomononucleotides and 3'-phosphooligonucleotides ending in Cp or Up with 2',3'-cyclic phosphate intermediates, e.g. tRNA, 18S and 28S rRNA, yeast RNA,4.5S RNA) [Anfinsen 1961]
Substrates and products in Mus musculus: cyclic 2',3'-nucleoside monophosphate + H2O => 3'-phosphomononucleotides (second step of hydrolysis is irreversible) [Anfinsen 1961]; RNA + H2O <=> cyclic 2',3'-nucleoside monophosphate (first step of hydrolysis is reversible) [Anfinsen 1961]; enzyme is pyrimidine-specific and also acts on 2'-OH modified residues [Probst 2006]
Inhibitors (-) in Mus musculus: RNasin (50 kDa protein inhibitor isolated from human placenta) [Probst 2006]
Localisation in Mus musculus: extracellular [Probst 2006]
Source tissue in Mus musculus: pancreas [Anfinsen 1961]; skin [Probst 2006]
pH optimum in Mus musculus: 7 [Anfinsen 1961]

Protein in Sulfolobus acidocaldarius: enzyme exhibits RNase activity as well as DNA-binding properties [Kulms 1995]
Substrates and products in Sulfolobus acidocaldarius: 5S rRNA + H2O -> 3'-phosphomononucleotides + 3'-phosphooligonucleotides [Kulms 1995]
Metals and ions in Sulfolobus acidocaldarius: no effect of bivalent cations on enzyme [Kulms 1995]
Specific activity in Sulfolobus acidocaldarius: 3.52 µmol/min/mg (pH 7.0, 65°C) [Kulms 1995]
pH optimum in Sulfolobus acidocaldarius: 6.5-7 [Kulms 1995]
Temperature optimum in Sulfolobus acidocaldarius: 65 °C [Kulms 1995]
pH stability in Sulfolobus acidocaldarius: 7 (enzyme is very stable near neutral pH values) [Kulms 1995]
Thermal stability in Sulfolobus acidocaldarius: 85 °C (stable up to) [Kulms 1995]
Stability in Sulfolobus acidocaldarius: enzyme is resistant to unfolding by 8 M urea. It can only be unfolded by guanidinium chloride at high concentrations or by a combinantion of acid and thermally induced denaturation [Kulms 1995]

Protein in Lithobates catesbeianus: P14626 (bullfrog) [Shinomiya 2007]
Natural substrates and products in Lithobates catesbeianus: RNA + H2O -> 3'-phosphomononucleotides + 3'-phosphooligonucleotides [Shinomiya 2007]
Substrates and products in Lithobates catesbeianus: RNA + H2O -> 3'-phosphomononucleotides + 3'-phosphooligonucleotides (studies on application to the purification of ribonuclease of Rana catesbeiana eggs using an aqueous-aqueous polymer phase system and a small-scale cross-axis coil planet centrifuge) [Shinomiya 2007]
Source tissue in Lithobates catesbeianus: egg [Shinomiya 2007]
Purification in Lithobates catesbeianus: gel filtration of crude egg extracts, a two-phase polymer system composed of 12.5% PEG 1000 and 12.5% dibasic potassium phosphate added to crude extracts prior to further purification by small-scale cross-axis coil planet centrifuge [Shinomiya 2007]
Application in Lithobates catesbeianus: analysis (studies on application to purify ribonuclease from eggs of Rana catesbeiana with an aqueousaqueous polymer phase system by using a small-scale cross-axis coil planet centrifuge) [Shinomiya 2007]
Names used in Lithobates catesbeianus: pancreatic ribonuclease [Shinomiya 2007]; ribonuclease A [Shinomiya 2007]

Protein in Bison bison: studied in [Stewart 1973, Muskiet 1976]
Natural substrates and products in Bison bison: RNA + H2O -> 3'-phosphomononucleotides + 3'-phosphooligonucleotides (endonucleolytic cleavage to 3'-phosphomononucleotides and 3'-phosphooligonucleotides ending in Cp or Up with 2',3'-cyclic phosphate intermediates, e.g. tRNA, 18S and 28S rRNA, yeast RNA,4.5S RNA) [Stewart 1973, Muskiet 1976]
Substrates and products in Bison bison: cyclic 2',3'-nucleoside monophosphate + H2O => 3'-phosphomononucleotides (second step of hydrolysis is irreversible) [Stewart 1973, Muskiet 1976]; RNA + H2O <=> cyclic 2',3'-nucleoside monophosphate (first step of hydrolysis is reversible) [Stewart 1973, Muskiet 1976]
Inhibitors (-) in Bison bison: iodoacetate [Stewart 1973]
Source tissue in Bison bison: pancreas [Stewart 1973]
Purification in Bison bison: partial [Stewart 1973, Muskiet 1976]

Protein in Cetacea: studied in [Yamada 1974]
Natural substrates and products in Cetacea: RNA + H2O -> 3'-phosphomononucleotides + 3'-phosphooligonucleotides (endonucleolytic cleavage to 3'-phosphomononucleotides and 3'-phosphooligonucleotides ending in Cp or Up with 2',3'-cyclic phosphate intermediates, e.g. tRNA, 18S and 28S rRNA, yeast RNA,4.5S RNA) [Yamada 1974]
Substrates and products in Cetacea: cyclic 2',3'-nucleoside monophosphate + H2O => 3'-phosphomononucleotides (second step of hydrolysis is irreversible) [Yamada 1974]; RNA + H2O <=> cyclic 2',3'-nucleoside monophosphate (first step of hydrolysis is reversible) [Yamada 1974]
Inhibitors (-) in Cetacea: iodoacetate [Yamada 1974]
Source tissue in Cetacea: pancreas [Yamada 1974]
Purification in Cetacea: partial [Yamada 1974]

Protein in Damaliscus lunatus korrigum: topi, 2 forms: A and B differ in carbohydrate [Kuper 1976]
Natural substrates and products in Damaliscus lunatus korrigum: RNA + H2O -> 3'-phosphomononucleotides + 3'-phosphooligonucleotides (endonucleolytic cleavage to 3'-phosphomononucleotides and 3'-phosphooligonucleotides ending in Cp or Up with 2',3'-cyclic phosphate intermediates, e.g. tRNA, 18S and 28S rRNA, yeast RNA,4.5S RNA) [Kuper 1976]
Substrates and products in Damaliscus lunatus korrigum: cyclic 2',3'-nucleoside monophosphate + H2O => 3'-phosphomononucleotides (second step of hydrolysis is irreversible) [Kuper 1976]; RNA + H2O <=> cyclic 2',3'-nucleoside monophosphate (first step of hydrolysis is reversible) [Kuper 1976]
Source tissue in Damaliscus lunatus korrigum: pancreas [Kuper 1976]
Post-translational modification in Damaliscus lunatus korrigum: glycoprotein (3 components, 2 of them are glycosylated) [Kuper 1976]
Purification in Damaliscus lunatus korrigum: partial [Kuper 1976]

Protein in Tragelaphus oryx: eland [Russchen 1976]
Natural substrates and products in Tragelaphus oryx: RNA + H2O -> 3'-phosphomononucleotides + 3'-phosphooligonucleotides (endonucleolytic cleavage to 3'-phosphomononucleotides and 3'-phosphooligonucleotides ending in Cp or Up with 2',3'-cyclic phosphate intermediates, e.g. tRNA, 18S and 28S rRNA, yeast RNA,4.5S RNA) [Russchen 1976]
Substrates and products in Tragelaphus oryx: cyclic 2',3'-nucleoside monophosphate + H2O => 3'-phosphomononucleotides (second step of hydrolysis is irreversible) [Russchen 1976]; RNA + H2O <=> cyclic 2',3'-nucleoside monophosphate (first step of hydrolysis is reversible) [Russchen 1976]
Source tissue in Tragelaphus oryx: pancreas [Russchen 1976]
Purification in Tragelaphus oryx: partial [Russchen 1976]

Protein in Ondatra zibethicus: muskrat [Van Dijk 1976]
Natural substrates and products in Ondatra zibethicus: RNA + H2O -> 3'-phosphomononucleotides + 3'-phosphooligonucleotides (endonucleolytic cleavage to 3'-phosphomononucleotides and 3'-phosphooligonucleotides ending in Cp or Up with 2',3'-cyclic phosphate intermediates, e.g. tRNA, 18S and 28S rRNA, yeast RNA,4.5S RNA) [Van Dijk 1976]
Substrates and products in Ondatra zibethicus: cyclic 2',3'-nucleoside monophosphate + H2O => 3'-phosphomononucleotides (second step of hydrolysis is irreversible) [Van Dijk 1976]; RNA + H2O <=> cyclic 2',3'-nucleoside monophosphate (first step of hydrolysis is reversible) [Van Dijk 1976]
Purification in Ondatra zibethicus: partial [Van Dijk 1976]

Protein in Caniformia: studied in [Liu 2014]
Function in Caniformia: evolution (the enzyme is one of the key models in studies of evolutionary innovation and functional diversification, evolution and the function of Caniformia RNASE1 genes, phylogenetic analysis, overview. Four independent gene duplication events in the families of superfamily Musteloidea, including Procyonidae, Ailuridae, Mephitidae and Mustelidae) [Liu 2014]; physiological function (pancreatic ribonuclease is a digestive enzyme) [Liu 2014]
Names used in Caniformia: RNase1 [Liu 2014]

Protein in Escherichia coli: rna (P21338) [Rodriguez 2008]
Names used in Escherichia coli: ribonuclease I [Rodriguez 2008]

Protein in Colobus angolensis: RNASE1 (C9DEB3), RNASE1B (C9DEB5) [Yu 2010]
Names used in Colobus angolensis: pancreatic ribonuclease [Yu 2010]

Protein in Colobus polykomos: RNASE1 (C9DEB2), RNASE1B (C9DEB4) [Yu 2010]
Names used in Colobus polykomos: pancreatic ribonuclease [Yu 2010]

Protein in Rhinopithecus avunculus: RNASE1 (C9DEA9), RNASE1B (C9DEB0) [Yu 2010]
Names used in Rhinopithecus avunculus: pancreatic ribonuclease [Yu 2010]

Protein in Rhinopithecus bieti: RNASE1 (C9DEA8), RNASE1B (C9DEB1) [Yu 2010]
Names used in Rhinopithecus bieti: pancreatic ribonuclease [Yu 2010]

Protein in Rhinopithecus roxellana: RNASE1 (C9DEC7), RNASE1B (C9DEC8) [Yu 2010]
Names used in Rhinopithecus roxellana: pancreatic ribonuclease [Yu 2010]

Protein in Trachypithecus francoisi: RNASE1B (C9DEC5), RNASE1 (C9DEC6) [Yu 2010]
Names used in Trachypithecus francoisi: pancreatic ribonuclease [Yu 2010]

Protein in Trachypithecus johnii: RNASE1 (C9DEB8), RNASE1B (C9DEC2) [Yu 2010]
Names used in Trachypithecus johnii: pancreatic ribonuclease [Yu 2010]

Protein in Trachypithecus phayrei: RNASE1 (C9DEB7), RNASE1B (C9DEC4) [Yu 2010]
Names used in Trachypithecus phayrei: pancreatic ribonuclease [Yu 2010]

Protein in Trachypithecus poliocephalus leucocephalus: RNASE1 (C9DEB6), RNASE1B (C9DEC3) [Yu 2010]
Names used in Trachypithecus poliocephalus leucocephalus: pancreatic ribonuclease [Yu 2010]

Protein in Trachypithecus vetulus: RNASE1 (C9DEB9), RNASE1B (C9DEC0), RNASE1C (C9DEC1) [Yu 2010]
Names used in Trachypithecus vetulus: pancreatic ribonuclease [Yu 2010]

References:
[Anfinsen 1961] Anfinsen, C.B.; White, F.H. The ribonucleases: occurence, structure and properties (1961), The Enzymes, 2nd Ed. (Boyer, P. D. ; Lardy, H. ; Myrbäck, K. , eds. ), 5, 95-122.
[Carsana 1985] Carsana, A.; Furia, A.; Calabria, R.; Palmieri, M. In vitro synthesis of pig pancreas ribonuclease (1985), Biochim. Biophys. Acta, 825, 299-302.
[Becker 1973] Becker, R.R.; Halbrook, J.L.; Hirs, C.H.W.; J. Biol. Chem. 248, 7826-7832 (1973) Isolation and characterization of ovine ribonuclease A, B, and C from pancreatic secretion
[Stewart 1973] Stewart, G.R.; Stevenson, K.J.; Biochem. J. 135, 427-441 (1973) The isolation and partial characterization of ribonuclease A from Bison bison
[Yamada 1974] Yamada, T.; Nakazawa, Y.; Ukita, T. Comparison of the primary structure of whale pancreatic ribonuclease with ribonuclease A (1974), J. Biochem., 75, 153-164.
[Russchen 1976] Russchen, F.; de Vrieze, G.; Gaastra, W.; Beintema, J.J. Studies on the covalent structure of eland pancreatic ribonuclease (1976), Biochim. Biophys. Acta, 427, 719-726.
[Kuper 1976] Kuper, H.; Beintema, J.J. The amino acid sequence of topi pancreatic ribonuclease (1976), Biochim. Biophys. Acta, 446, 337-344.
[Van Dijk 1976] Van Dijk, H.; Sloots, B.; van der Berg, A.; Gaastra, W.; Beintema, J.J. The primary structure of muskrat pancreatic ribonuclease (1976), Int. J. Pept. Protein Res., 8, 305-316.
[Muskiet 1976] Muskiet, F.A.J.; Welling, G.W.; Beintema, J.J. Studies on the primary structure of bison pancreatic ribonuclease (1976), Int. J. Pept. Protein Res., 8, 345-348.
[Crute 1997] Crute, B.E.; Markstein, J.A.; Kull, F.J. Inhibition and substrate competition kinetics in analysis of porcine thyroid alkaline ribonuclease's specificity toward synthetic RNA's and tRNA (1997), J. Enzyme Inhib., 12, 205-226.
[Kulms 1995] Kulms, D.; Schäfer, G.; Hahn, U. SaRD, a new protein isolated from the extremophile archaeon Sulfolobus acidocaldarius, is a thermostable ribonuclease with DNA-binding properties. (1995), Biochem. Biophys. Res. Commun., 214, 646-652.
[Mombelli 1997] Mombelli, E.; Afshar, M.; Fusi, P.; Mariani, M.; Tortora, P.; Connelly, J.P.; Lange, R. The role of phenylalanine 31 in maintaining the conformational stability of ribonuclease P2 from Sulfolobus solfataricus under extreme conditions of temperature and pressure. (1997), Biochemistry, 36, 8733-8742.
[Consonni 1999] Consonni, R.; Santomo, L.; Fusi, P.; Tortora, P.; Zetta, L. A single-point mutation in the extreme heat- and pressure-resistant sso7d protein from Sulfolobus solfataricus leads to a major rearrangement of the hydrophobic core (1999), Biochemistry, 38, 12709-12717.
[Fusi 1995a] Fusi, P.; Grisa, M.; Tedeschi, G.; Negri, A.; Guerritore, A.; Tortora, P. An 8.5-kDa ribonuclease from the extreme thermophilic archaebacterium Sulfolobus solfataricus (1995), FEBS Lett., 360, 187-190.
[Shehi 2001] Shehi, E.; Serina, S.; Fumagalli, G.; Vanoni, M.; Consonni, R.; Zetta, L.; Deho, G.; Tortora, P.; Fusi, P. The Sso7d DNA-binding protein from Sulfolobus solfataricus has ribonuclease activity. (2001), FEBS Lett., 497, 131-136.
[Fusi 1995b] Fusi, P.; Grisa, M.; Mombelli, E.; Consonni, R.; Tortora, P.; Vanoni, M.; Gene 154, 99-103 (1995) Expression of a synthetic gene encoding P2 ribonuclease from the extreme thermoacidophilic archaebacterium Sulfolobus solfataricus in mesophylic hosts.
[Probst 2006] Probst, J.; Brechtel, S.; Scheel, B.; Hoerr, I.; Jung, G.; Rammensee, H.; Pascolo, S. Characterization of the ribonuclease activity on the skin surface (2006), Genet. Vaccines Ther., 4, 4.
[Shinomiya 2007] Shinomiya, K.; Kobayashi, H.; Inokuchi, N.; Kobayashi, K.; Oshima, H.; Kitanaka, S.; Yanagidaira, K.; Sasaki, H.; Muto, M.; Okano, M.; Ito, Y. New small-scale cross-axis coil planet centrifuge. Partition efficiency and application to purification of bullfrog ribonuclease (2007), J. Chromatogr. A, 1151, 91-98.
[Cho 2007] Cho, S.; Zhang, J. Zebrafish ribonucleases are bactericidal: implications for the origin of the vertebrate RNase A superfamily (2007), Mol. Biol. Evol., 24, 1259-1268.
[Rodriguez 2008] Rodriguez, S.M.; Panjikar, S.; Van Belle, K.; Wyns, L.; Messens, J.; Loris, R. Nonspecific base recognition mediated by water bridges and hydrophobic stacking in ribonuclease I from Escherichia coli (2008), Protein Sci., 17, 681-690.
[Yu 2010] Yu, L.; Wang, X.Y.; Jin, W.; Luan, P.T.; Ting, N.; Zhang, Y.P. Adaptive evolution of digestive RNASE1 genes in leaf-eating monkeys revisited: new insights from ten additional colobines (2010), Mol. Biol. Evol., 27, 121-131.
[Gagne 2013] Gagne, D.; Doucet, N. Structural and functional importance of local and global conformational fluctuations in the RNase A superfamily (2013), FEBS J., 280, 5596-5607.
[Liu 2014] Liu, J.; Wang, X.P.; Cho, S.; Lim, B.K.; Irwin, D.M.; Ryder, O.A.; Zhang, Y.P.; Yu, L. Evolutionary and functional novelty of pancreatic ribonuclease: a study of Musteloidea (order Carnivora) (2014), Sci. Rep., 4, 5070.
[Vermeire 2015] Vermeire, K.; Allan, S.; Provinciael, B.; Hartmann, E.; Kalies, K.U. Ribonuclease-neutralized pancreatic microsomal membranes from livestock for in vitro co-translational protein translocation (2015), Anal. Biochem., 484, 102-104 .